diethylene glycol
Homo sapiens, Comparative Toxicogenomics Database, MeSH C013484

Interactions in context:
- GLDN gene SNP affects the susceptibility to diethylene glycol analog (PMID 25622337)
- [4-amylcinnamoylanthranilic acid results in decreased activity of SLC13A2 protein] which results in decreased susceptibility to diethylene glycol metabolite (PMID 21856646)
